Pathway figure: Linc00152 promotes the proliferation of gastric cancer cells by regulating the PI3K/AKT signaling pathway
Paper: Improved characterization of the relationship between long intergenic non‐coding RNA Linc00152 and the occurrence and development of malignancies. Jiasheng Xu, et al. Cancer Med. 2019 Aug;8(10):4722-4731. PMC6712457, Figure 3
Text mining of the figure suggests these Homo sapiens genes: EGF, PTEN, PDK1, PDK2, MTOR, BAD, EGFR
